RHEA:56060: fatty acid photodecarboxylase

Enzyme classification: EC 4.1.1.106, fatty acid photodecarboxylase
Equation: hnu + hexadecanoate + H(+) = pentadecane + CO2
Left side:
- hnu [photon]: CHEBI:30212
- hexadecanoate: CHEBI:7896; formula C16H31O2, charge -1; SMILES CCCCCCCCCCCCCCCC(=O)[O-]
- H(+) [hydron]: CHEBI:15378; formula H, charge 1; SMILES [H+]
Right side:
- pentadecane: CHEBI:28897; formula C15H32, charge 0; SMILES CCCCCCCCCCCCCCC
- CO2 [carbon dioxide]: CHEBI:16526; formula CO2, charge 0; SMILES O=C=O
Reaction SMILES (left to right): CCCCCCCCCCCCCCCC(=O)[O-].[H+]>>CCCCCCCCCCCCCCC.O=C=O
Status: approved, chemically balanced.
Cross-references: MetaCyc RXN-19211
Specific form of: a long-chain fatty acid + hnu + H(+) = a long-chain alkane + CO2 (RHEA:18969)

Enzymes curated in Swiss-Prot (2 proteins, 2 organisms):
- Chlamydomonas reinhardtii (Chlamydomonas smithii): FAP, Fatty acid photodecarboxylase, chloroplastic (A8JHB7; physiological direction left-to-right; experimental; PMID:28860382)
- Chlorella variabilis (Green alga): FAP, Fatty acid photodecarboxylase, chloroplastic (A0A248QE08; physiological direction left-to-right; experimental; PMID:28860382, PMID:37000872)

Literature: PMID:37000872, PMID:28860382
